SMAD3-HEF1-APC10-CDH1 complex
Homo sapiens, CORUM

SMAD3 regulates the proteosomal degradation of its interacting proteins via recruiting the cell-cycle linked E3 ligase APC. SMAD3 interaction with APC10 is regulated by TGF-beta type I receptor activation.

Functions: cytoplasm; ubiquitin-dependent protein catabolic process; transforming growth factor beta receptor signaling pathway; proteasome-mediated ubiquitin-dependent protein catabolic process
Purification: anti tag coimmunoprecipitation
Reference: PMID 15144564

Subunits (4):
- SMAD3 (SMAD family member 3): Mothers against decapentaplegic homolog 3
- CDH1 (cadherin 1): Cadherin-1
- NEDD9 (neural precursor cell expressed, developmentally down-regulated 9): Enhancer of filamentation 1
- ANAPC10 (anaphase promoting complex subunit 10): Anaphase-promoting complex subunit 10
